# Ral guanine nucleotide dissociation stimulator-like 3 (gene RGL3, UniProt Q3MIN7, HMDBP08544, locus 19p13.2); also called RalGDS-like 3

Organism: Homo sapiens
General function: Involved in signal transduction
Specific function: Guanine nucleotide exchange factor (GEF) for Ral-A. Potential effector of GTPase HRas and Ras-related protein M-Ras. Negatively regulates Elk-1-dependent gene induction downstream of HRas and MEKK1
Domains: RA (PF00788), RasGEF (PF00617), RasGEF_N (PF00618)

## Associated metabolites
Guanosine triphosphate; Guanosine diphosphate; Guanosine monophosphate

## Gene Ontology
Component: cell part; intracellular
Function: enzyme regulator activity; guanyl-nucleotide exchange factor activity; gtpase regulator activity; nucleoside-triphosphatase regulator activity
Process: intracellular signal transduction; biological regulation; regulation of small gtpase mediated signal transduction; regulation of signal transduction; regulation of cell communication; small gtpase mediated signal transduction; regulation of biological process; regulation of cellular process; signal transduction

## References
PMID 15489334, PMID 18669648, PMID 15057824